Curated chemical-gene interactions, Comparative Toxicogenomics Database
Organism: Danio rerio

The compound results in increased expression of protein:
- oclna (PMID 36716863)

Effects on cell and tissue processes:
- the compound results in increased endocytosis, in Embryo, Nonmammalian, Intestines (PMID 36716863)
- Trinitrobenzenesulfonic Acid inhibits the reaction [the compound results in increased endocytosis], in Embryo, Nonmammalian, Intestines (PMID 36716863)
- the compound results in decreased hydrogen peroxide biosynthetic process, in Embryo, Nonmammalian (PMID 36716863)
- the compound inhibits the reaction [Trinitrobenzenesulfonic Acid results in decreased locomotory behavior], in Embryo, Nonmammalian (PMID 36716863)

Compound: Agmatine (MeSH D000376)
